picrotoxinin
Drosophila simulans, Comparative Toxicogenomics Database, MeSH C022961

Interactions in context:
- picrotoxinin inhibits the reaction [1-(4-ethynylphenyl)-4-propyl-2,6,7-trioxabicyclo(2.2.2)octane binds to RDL protein] (PMID 7885191)
